Matricellular Protein CCN5 Reverses Established Cardiac Fibrosis
Matricellular Protein CCN5 Reverses Established Cardiac Fibrosis. Dongtak Jeong, et al. J Am Coll Cardiol. ;67(13):1556-1568. PMC5887128, F8

CCN5 exerts its anti-CF effects by inhibiting both EndMT and the transdifferentiation of fibroblasts into myofibroblasts. In addition, CCN5 induces apoptosis specifically in myofibroblasts. CCN5 mediates these functions at least partly by inhibiting the TGF-β signaling pathway. CF = cardiac fibrosis; EndMT = endothelial-mesenchymal transition; TGF = transforming growth factor.

Candidate Homo sapiens genes, from OCR of the figure and alias matching: TGFB2, TGFB3, TGFB1
